METHIONINE-SYNTHASE-METHYLCOBALAMIN (cpd27445) in ModelSEED biochemistry

formula C69H99CoN16O15PR2, charge 1; SMILES *[NH2+][C@@H](Cc1c[nH]c[n+]1[Co-3]123([CH3])[N]4C5=C(C)C6=[N+]1C(=CC1=[N+]2C(=C(C)C2=[N+]3[C@@](C)([C@H]4[C@H](CC(N)=O)[C@@]5(C)CCC(=O)NC[C@@H](C)OP(=O)([O-])O[C@H]3[C@@H](O)[C@@H](n4cnc5cc(C)c(C)cc54)O[C@@H]3CO)[C@@](C)(CC(N)=O)[C@@H]2CCC(N)=O)[C@@](C)(CC(N)=O)[C@@H]1CCC(N)=O)C(C)(C)[C@@H]6CCC(N)=O)C(*)=O

MetaCyc METHIONINE-SYNTHASE-METHYLCOBALAMIN

Formed in:
- NADPH + S-Adenosyl-L-methionine <=> NADP + S-Adenosyl-homocysteine + METHIONINE-SYNTHASE-METHYLCOBALAMIN + Methionine-synthase-cob-II-alamins (rxn27501, EC 1.16.1.8)
- H+ + 5-METHYL-THF-GLU-N + cob(I)alamin-[methionine synthase] <=> METHIONINE-SYNTHASE-METHYLCOBALAMIN + THF-GLU-N (rxn57070)
Consumed in:
- NADP + 2 S-Adenosyl-homocysteine + H+ + 2 METHIONINE-SYNTHASE-METHYLCOBALAMIN <=> NADPH + 2 S-Adenosyl-L-methionine + 2 Methionine-synthase-cob-II-alamins (rxn17411, EC 1.16.1.8)
- NADP + 2 S-Adenosyl-homocysteine + 2 METHIONINE-SYNTHASE-METHYLCOBALAMIN <=> NADPH + 2 S-Adenosyl-L-methionine + 2 METHIONINE-SYNTHASE-COBALAMIN + Methionine-synthase-cob-I-alamins (rxn27474, EC 1.16.1.8)
- Homocysteine + METHIONINE-SYNTHASE-METHYLCOBALAMIN <=> L-Methionine + H+ + cob(I)alamin-[methionine synthase] (rxn60019)